ditrans,tricis-hexaprenyl-diphosphate:isopentenyl-diphosphate hexaprenylcistransferase
KEGG reaction R08750

## Equation
di-trans,poly-cis-Hexaprenyl diphosphate + Isopentenyl diphosphate <=> di-trans,poly-cis-Heptaprenyl diphosphate + Diphosphate

## Compounds
Diphosphate (C00013, H4P2O7)
Isopentenyl diphosphate (C00129, C5H12O7P2)
di-trans,poly-cis-Hexaprenyl diphosphate (C17434, C30H52O7P2)
di-trans,poly-cis-Heptaprenyl diphosphate (C17436, C35H60O7P2)

## Substrate-product pairs
Isopentenyl diphosphate / di-trans,poly-cis-Heptaprenyl diphosphate (RC00279)

## Enzymes
(EC 2.5.1.-)
